Candidate Homo sapiens genes, from OCR of the figure and alias matching: PAEP

Caption: Most efficient anaerobic PHB-synthesizing pathway for the recombinant E. coli biochemical network. PHB carbon yield is 0.8.
Paper: Kinetic Studies and Biochemical Pathway Analysis of Anaerobic Poly-(R)-3-Hydroxybutyric Acid Synthesis in Escherichia coli. Ross Carlson, et al. Appl Environ Microbiol. 2005 Feb;71(2):713-720. PMC546825, FIG. 6
Pathway figure: Most efficient anaerobic PHB-synthesizing pathway for the recombinant E
